Text mining of the figure suggests these Homo sapiens genes: APC, CCL3, PRF1, VEGFA, CCL2, CCL26, CCL11, CCL7, CCL5, CCL24, EGF, MMP1, CTSB, CTSD, FGF2, NGF, CS, MMP9, OSM, HGF, ARG1

Caption: Tumor–immune interactions and the dynamic interplay between tumor killing and immunosuppressive mechanisms. The image presents a comprehensive overview of the complex interactions between tumor cells and the immune system, highlighting the dynamic interplay between tumor-killing mechanisms and immunosuppressive pathways within the tumor microenvironment. Key effector cells like natural killer (NK) cells and cytotoxic T lymphocytes (CTLs) can directly eliminate tumor cells through the release of cytotoxic granules, while being activated by the presentation of tumor antigens by antigen-presenting cells (APCs) and the presence of pro-inflammatory cytokines like IFN-γ and TNF-α, which also enhance the expression of MHC molecules and tumor antigens, making them more susceptible to immune recognition. Chemokines like CXCL9, CXCL10, and CXCL11 promote the trafficking of these effector cells into the tumor site, facilitating their antitumor functions. Conversely, regulatory T cells (Tregs) and immunosuppressive cytokines like TGF-β, IL-10, and IL-4 create an inhibitory environment that dampens the activity of effector immune cells. Myeloid-derived suppressor cells (MDSCs) inhibit T cell responses through the production of enzymes like arginase (ARG1), inducible nitric oxide synthase (iNOS), and reactive oxygen species (ROS), which deplete essential nutrients and induce oxidative stress. Other enzymes like indoleamine 2,3-dioxygenase (IDO) and tryptophan 2,3-dioxygenase (TDO) deplete the essential amino acid tryptophan, leading to metabolic stress and suppression of T cell responses. Additionally, factors like VEGF, COX2, and PGE2 not only support tumor growth but also contribute to the recruitment and function of immunosuppressive cell types. This intricate balance and crosstalk between pro-inflammatory and anti-inflammatory signals within the tumor microenvironment ultimately determines the overall efficacy of the antitumor immune response or the establishment of an immunosuppressive state that favors tumor progression, with the balance often tipped towards progression in advanced stages of cancer. Figure created using BioRender
Paper: From Crypts to Cancer: A Holistic Perspective on Colorectal Carcinogenesis and Therapeutic Strategies. Ehsan Gharib, et al. Int J Mol Sci. 2024 Sep;25(17). PMC11395697, F8
Pathway figure: Tumor–immune interactions and the dynamic interplay between tumor killing and immunosuppressive mechanisms
